Relations of Homo sapiens OBP2B in Comparative Toxicogenomics Database, through Pathway Commons

OBP2B is affected by Arsenic Trioxide [PMID 25258189]; cadmium atom [PMID 35301059]; copper(II) sulfate [PMID 19549813]; fonofos [PMID 22847954]; methotrexate [PMID 24449571]; nickel atom [PMID 24768652, 25583101]; paracetamol [PMID 26690555]; parathion [PMID 22847954]; terbufos [PMID 22847954]; valproic acid [PMID 29154799].